FN1: pathway-derived functional interactions
Reactome functional interaction network. Organism: Homo sapiens.

- FN1 acts on [activation, same complex, same reaction, shared input] ITGA5, ITGB1.
- FN1 acts on [activation, same reaction] SDC4.
- FN1 acts on [activation] ANGPT1, IGF1, IGF1R, IRS1, RAC1, TEK.
- FN1 acts on [catalysis, same complex] FYN.
- FN1 acts on and is acted on by [activation, catalysis, same complex, shared input] FAM20C, PTK2, SRC.
- FN1 acts on and is acted on by [activation] PRKACA, PRKACB, PRKAR1A, PRKAR1B.
- FN1 is acted on by [activation] CEACAM1, CEACAM6, CEACAM8, FAM20A.
- FN1 is acted on by [catalysis, same complex, shared input] PTK2B.
- FN1 is acted on by [catalysis] PTPN1.
- FN1 is acted on by [expression control] ATF2, CEBPA, CEBPB, CREB1, CTCF, EGR1, EP300, GATA2, JUN, MYC, NFIC, NFKB1, RELA, SP1, TAL1, YY1.
- FN1 is functionally linked, without direction, to [same complex, same reaction, shared input] ITGAV, ITGB3.
- FN1 is functionally linked, without direction, to [same complex, shared input] ACTB, ACTBL2, ACTG1, ACTN1, ACTN2, ACTN4, APBB1IP, BCAR1, CAV1, CRK, CSK, DMBT1, FLNA, FLNB, FLT4, GIT1, GRB2, ITGA1, ITGA10, ITGA11, ITGA2, ITGA2B, ITGA3, ITGA4, ITGA6, ITGA7, ITGA8, ITGA9, ITGAD, ITGAE, ITGAL, ITGAM, ITGAX, ITGB2, ITGB4, ITGB5, ITGB6, ITGB7, ITGB8, ITGBL1, MYH2, PIK3CA, PIK3R1, PLAU, PLAUR, PXN, RAP1A, RAP1B, SDC2, SHC1, SOS1, STAT3, SYK, TLN1, VCL, VEGFD, YWHAZ.
- FN1 is functionally linked, without direction, to [same complex] COL10A1, COL11A1, COL11A2, COL12A1, COL13A1, COL14A1, COL15A1, COL16A1, COL17A1, COL1A1, COL1A2, COL20A1, COL27A1, COL2A1, COL3A1, COL4A1, COL4A2, COL4A3, COL4A4, COL4A5, COL4A6, COL5A1, COL5A2, COL5A3, COL6A1, COL6A2, COL6A3, COL8A1, COL8A2, COL9A1, COL9A2, COL9A3, LAMA1, LAMA2, LAMA3, LAMA4, LAMA5, LAMB1, LAMB2, LAMB3, LAMB4, LAMC1, LAMC2, LAMC3, NTN4.
- FN1 is functionally linked, without direction, to [same reaction] PRKCA, PTPRA, RHOA.
- FN1 is functionally linked, without direction, to [shared input] LIMS1, PARVA, PARVB.